Text mining of the figure suggests these Homo sapiens genes: WNT11, METTL3, DVL2, IGF2BP3

Caption: In highly myopic lens, higher TGF-β1 induces increased levels of m6A modifications by up-regulation of METTL3, and m6A modified DVL2 mRNA was then stabilized by m6A reader IGF2BP3. The m6A modification regulates DVL2-dominant PCP signaling pathway, activates downstream p-JNK signaling, and alters cell proliferation, migration, and polarity formation, leading to accelerated nuclear cataract formation in high myopia
Paper: TGF-β1-induced m6A modifications accelerate onset of nuclear cataract in high myopia by modulating the PCP pathway. Ling Wei, et al. Nat Commun. 2025;16(NA). PMC12022316, F8
Pathway figure: Mechanistic scheme of this study
